Automatic matches of the figure's words to Homo sapiens gene names (unchecked): ANGPT1, ANGPT2, ANGPT4, AREG, BDNF, CSF1, EFNA1, EFNA2, EFNA3, EFNA4, EFNA5, EGF, EREG, FGF1, FGF10, FGF16, FGF17, FGF18, FGF19, FGF2, FGF20, FGF21, FGF22, FGF23, FGF3, FGF4, FGF5, FGF6, FGF7, FGF8, FGF9, FLT3LG, HGF, IGF1, IGF2, INS, KITLG, NGF, NTF3, NTF4, PDGFA, PDGFB, PDGFC, PDGFD, PGF, TGFA, VEGFA, VEGFB, VEGFC, VEGFD, PIK3CA, PIK3CB, PIK3CD, PIK3CG, PIK3R3, PIK3R4, PIK3R5, PIK3R6, PIK3R1, PIK3R2, PTEN, AKT1, AKT2, AKT3

Caption: PTEN negatively regulates the PI3K/Akt signaling pathway by dephosphorylating PIP3 back to PIP2, thereby inhibiting Akt activation. This suppression prevents excessive cell survival signaling and promotes apoptosis. Loss or inactivation of PTEN leads to unchecked Akt activation, contributing to cancer progression and resistance to therapy
Paper: PTEN-mediated resistance in cancer: From foundation to future therapies. Muhammad Tufail, et al. Toxicol Rep. 2025 Jun;14(NA). PMC11930710, F1
Pathway figure: PTEN negatively regulates the PI3K/Akt signaling pathway by dephosphorylating PIP3 back to PIP2, thereby inhibiting Akt activation
